A KEGG ortholog group

[Functional classification]
* KEGG Orthology (KO) > Brite Hierarchies > Protein families: genetic information processing > Spliceosome
* Spliceosome > Other splicing related proteins > Spliceosome associated proteins (SAPs) > Other SAPs

This ortholog is RNA-binding protein Luc7-like.
KEGG ortholog K13212
Symbol: LUC7L

[Genes in model organisms]
* Homo sapiens (human): FMC1-LUC7L2, LUC7L2, LUC7L3, LUC7L
* Mus musculus (house mouse): Luc7l2, Luc7l, Luc7l3
* Drosophila melanogaster (fruit fly): CG3198, CG7564
* Caenorhabditis elegans (nematode): luc-7L, luc-7L3, Y119D3B.12
* Saccharomyces cerevisiae (budding yeast): LUC7
* Arabidopsis thaliana (thale cress): UNE6, AT5G17440, AT5G51410
* Rattus norvegicus (rat): Luc7l2, Luc7l1, Luc7l3, Luc7l-ps3
* Danio rerio (zebrafish): zgc:158803, luc7l, luc7l3
* Schizosaccharomyces pombe (fission yeast): luc7
* Oryza sativa japonica (Japanese rice): 4329919, 4334750, 4343144

[Cross-references]
* COG: COG5200

[References]
* Tufarelli C et al. Characterization of a widely expressed gene (LUC7-LIKE; LUC7L) defining the centromeric boundary of the human alpha-globin domain. Genomics 71:307-14 (2001) doi:10.1006/geno.2000.6394
* Howell VM et al. Evidence for a direct role of the disease modifier SCNM1 in splicing. Hum Mol Genet 16:2506-16 (2007) doi:10.1093/hmg/ddm206
* Shipman KL et al. Identification of a family of DNA-binding proteins with homology to RNA splicing factors. Biochem Cell Biol 84:9-19 (2006) doi:10.1139/o05-139
